Reaction: NAD+ + (meso) D-glycero-D-allo-Heptitol <-> NADH + H+ + D-allo-2-Heptulose (SABIO-RK)

Ovis aries: L-iditol 2-dehydrogenase (EC 1.1.1.14), SORD (P07846). Source: Substrate specificity of sheep liver sorbitol dehydrogenase (PMID 9461546).
  NAD+ + (meso) D-glycero-D-allo-Heptitol => NADH + H+ + D-allo-2-Heptulose; tissue liver; pH 7.4, 23.5 °C; kcat/Km((meso) D-glycero-D-allo-Heptitol) 5.8e+04 M^-1 s^-1, concentration(NAD+) 0.001 M, Km((meso) D-glycero-D-allo-Heptitol) 0.013 M, concentration((meso) D-glycero-D-allo-Heptitol) 0.0026 to 0.065 M, kcat 0.75 s^-1
  (meso) D-glycero-D-allo-Heptitol + NAD+ => NADH + H+ + D-allo-2-Heptulose; tissue liver; pH 9.9, 23.5 °C; kcat 7.5 s^-1, kcat/Km((meso) D-glycero-D-allo-Heptitol) 6.82e+05 M^-1 s^-1, concentration(NAD+) 0.001 M, concentration((meso) D-glycero-D-allo-Heptitol) 0.0022 to 0.055 M, Km((meso) D-glycero-D-allo-Heptitol) 0.011 M